Automatic matches of the figure's words to Homo sapiens gene names (unchecked): IKBKG, CHUK, TIPARP, KHDRBS1, IKBKB

Caption: DOI: http://dx.doi.org/10.7554/eLife.15018.023
Paper: Sam68/KHDRBS1 is critical for colon tumorigenesis by regulating genotoxic stress-induced NF-κB activation. Kai Fu, et al. eLife. 2016;5:e15018. PMC4959885, Figure 8
Pathway figure: Schematic model representation of Sam68 functioning as an early signaling molecule in genotoxic stress-initiated NFKB signaling pathway
